A lipid-related gene of Mus musculus (LIPID MAPS Proteome Database).

GO process: cholesterol homeostasis (IMP); glucose homeostasis (IMP)
Domains: Scramblase

Together, these records describe Plscr3, phospholipid scramblase 3 (Mus musculus).